Abiraterone Acetate
Homo sapiens, Comparative Toxicogenomics Database, MeSH D000069501

Effects on cell and tissue processes:
- Abiraterone Acetate results in decreased male gonad development, in Testis (PMID 24284787)
